pctp (ZFIN:ZDB-GENE-081022-182)
Organism: Danio rerio
Type: Gene Ontology causal activity model

Annotated activities:
- pctp acts causally upstream of or within liver development [mutant phenotype: PMID 28642062]
- pctp acts causally upstream of or within digestive tract development [mutant phenotype: PMID 28642062]
- pctp acts causally upstream of or within exocrine pancreas development [mutant phenotype: PMID 28642062]